Pathway figure: PGE2 synthesis, action, transport and metabolism in granulosa cells
Paper: Novel contraceptive targets to inhibit ovulation: the prostaglandin E2 pathway. Diane M. Duffy. Hum Reprod Update. 2015 Sep;21(5):652-670. PMC4626744, F4
Possible Homo sapiens genes, matched automatically to the figure's text: SLCO2A1, PTGES, HPGD, PTGS2, PLA2G4A

Caption: PGE2 synthesis, action, transport and metabolism in granulosa cells. PGE2 is synthesized by the enzymes PLA2G4A, PTGS2, and PTGES which are associated with intracellular membranes including the endoplasmic reticulum (ER). Intermediates in PGE2 synthesis include arachidonic acid (AA) and PGH2. Functional PGE2 receptors (PTGERs) can be located in the plasma membrane or nuclear envelope, so both intracellular and extracellular PGE2 can bind to receptors and initiate signal transduction. PGE2 can exit and enter a cell via passive diffusion through the plasma membrane or facilitated diffusion via transporters such as SLCO2A1 and MRP4. Bioactive PGE2 is converted to the inactive PGE metabolite 15-keto-PGE2 through the activity of the cytoplasmic enzyme HPGD.
